azosemide
Mus musculus, Comparative Toxicogenomics Database, MeSH C018222

Azosemide results in decreased activity of protein:
- Slc12a2 (PMID 15517342)
